superpathway of purines degradation in plants in Acinetobacter baylyi ADP1
Subsystem of OptFlux repository model iAbaylyiV4, a genome-scale metabolic model of Acinetobacter baylyi ADP1. It holds 6 reactions and 3 genes.
The model file names no subsystems; reactions are grouped by the subsystem or pathway that their identifiers have in BiGG, VMH, KEGG or MetaCyc, so a group may be only a fragment of its pathway.

reaction | equation | compartment | EC | gene rule | PMID
RXN-7607: imp nucleotidase | imp + h2o → phosphate + inosine | cytosol | - | ACIAD_RS00065 [ACIAD0015] or surE [ACIAD1227] | -
INOSINE-NUCLEOSIDASE-RXN: inosine nucleosidase | inosine + h2o → ribose + hypoxanthine | cytosol | - | ACIAD_RS10910 [ACIAD2386] | -
XMPXAN-RXN: xmp nucleotidase | h2o + xanthosine-5-phosphate → phosphate + xanthosine | cytosol | - | ACIAD_RS00065 [ACIAD0015] or surE [ACIAD1227] | -
RXN0-363: xanthosine hydrolase | xanthosine + h2o → ribose + xanthine | cytosol | - | ACIAD_RS10910 [ACIAD2386] | -
RXN-7609: dgmp nucleotidase | gmp + h2o → phosphate + guanosine | cytosol | - | ACIAD_RS00065 [ACIAD0015] or surE [ACIAD1227] | -
RXN0-366: guanosine hydrolase | guanosine + h2o → guanine + ribose | cytosol | - | ACIAD_RS10910 [ACIAD2386] | -

Genes: ACIAD_RS10910, ACIAD_RS00065, surE